Drug: Netilmicin (INN)
KEGG drug D08268
Also called: Netira (TN)

[Properties]
Formula: C21H41N5O7
Exact mass: 475.3006
Mol weight: 475.58

[Efficacy]
Antibacterial, Protein biosynthesis inhibitor

[Targets]
30S ribosomal subunit

[Pathways of the targets]
Ribosome (ko03010)

[Class]
Antibacterial
DG01447  Aminoglycoside antibiotic

[Classification]
Anatomical Therapeutic Chemical (ATC) classification > J ANTIINFECTIVES FOR SYSTEMIC USE > J01 ANTIBACTERIALS FOR SYSTEMIC USE > J01G AMINOGLYCOSIDE ANTIBACTERIALS > J01GB Other aminoglycosides > J01GB07 Netilmicin
Anatomical Therapeutic Chemical (ATC) classification > S SENSORY ORGANS > S01 OPHTHALMOLOGICALS > S01A ANTIINFECTIVES > S01AA Antibiotics > S01AA23 Netilmicin
Drug groups > Antibacterial > DG01447  Aminoglycoside antibiotic > DG00609  Netilmicin
Antimicrobials > Antibacterials > Protein biosynthesis inhibitor > Aminoglycoside

[Comment]
Same as: C07657
ATC code: J01GB07 S01AA23
Chemical structure group: DG00609

[Cross-references]
CAS: 56391-56-1
PubChem: 96024955
ChEBI: 7528
LigandBox: D08268
NIKKAJI: J236.025J
